12-Hydroxyjasmonate
KEGG compound C21669
Also called: 12-Hydroxyjasmonic acid

[Properties]
Formula: C12H18O4
Exact mass: 226.1205
Mol weight: 226.27

[Reactions]
3'-Phosphoadenylyl sulfate + 12-Hydroxyjasmonate <=> Adenosine 3',5'-bisphosphate + 12-Sulfooxyjasmonate (R11796, EC 2.8.2.39)

[Cross-references]
PubChem: 350078246
